L-threonine biosynthesis in Archaeoglobus fulgidus (strain ATCC 49558 / DSM 4304 / JCM 9628 / NBRC 100126 / VC-16)

Class: Amino-acid biosynthesis

Sub-pathway: L-threonine from L-aspartate
Step 2 of 5: Aspartate-semialdehyde dehydrogenase, gene asd (AF_1506), UniProt O28766, EC 1.2.1.11
  L-aspartate 4-semialdehyde + phosphate + NADP(+) = 4-phospho-L-aspartate + NADPH + H(+) [RHEA:24284]
  Function: Catalyzes the NADPH-dependent formation of L-aspartate-semialdehyde (L-ASA) by the reductive dephosphorylation of L-aspartyl-4-phosphate.
  Evidence for the pathway: by sequence model
